Cellulose-D-glucono-1-5-lactone (cpd36619) in ModelSEED biochemistry

formula C24H39O20R, charge 0; SMILES *[C@H]1[C@H](O)[C@@H](O)[C@H](O[C@H]2[C@H](O)[C@@H](O)[C@H](O[C@H]3[C@H](O)[C@@H](O)[C@H](O[C@H]4[C@H](O)[C@@H](O)C(=O)O[C@@H]4CO)O[C@@H]3CO)O[C@@H]2CO)O[C@@H]1CO

Synonyms: [(1->4)-beta-D-glucosyl]n-1-(1->4)-D-glucono-1,5-lactone

MetaCyc Cellulose-D-glucono-1-5-lactone

Formed in:
- O2 + Donor-H2 <=> H2O + Acceptor + Cellulose-D-glucono-1-5-lactone (rxn42316, EC 1.14.99.55)
- O2 + CELLULOSE + Cytochromes-B-Reduced <=> H2O + Cellodextrins + FERRICYTOCHROME-B5 + Cellulose-D-glucono-1-5-lactone (rxn47915, EC 1.14.99.54)
Consumed in:
- H2O + Cellulose-D-glucono-1-5-lactone <=> H+ + Cellulose-D-Gluconate (rxn41189)